RHEA:41207: 1-acyl-2-(9Z-octadecenoyl)-sn-glycero-3-phospho-L-serine + H2O = 2-(9Z-octadecenoyl)-sn-glycero-3-phospho-L-serine + a fatty acid + H(+)

Left side:
- 1-acyl-2-(9Z-octadecenoyl)-sn-glycero-3-phospho-L-serine [1-acyl-2-oleoyl-sn-glycero-3-phosphoserine(1−)]: CHEBI:75242; formula C25H44NO10PR, charge -1; SMILES *C(=O)OC[C@H](COP(=O)([O-])OC[C@H]([NH3+])C(=O)[O-])OC(=O)CCCCCCC/C=C\CCCCCCCC
- H2O [water]: CHEBI:15377; formula H2O, charge 0; SMILES O
Right side:
- 2-(9Z-octadecenoyl)-sn-glycero-3-phospho-L-serine [2-oleoyl-sn-glycero-3-phosphoserine(1−)]: CHEBI:77342; formula C24H45NO9P, charge -1; SMILES CCCCCCCC/C=C\CCCCCCCC(=O)O[C@H](CO)COP(=O)([O-])OC[C@H]([NH3+])C(=O)[O-]
- a fatty acid [fatty acid anion]: CHEBI:28868; formula CO2R, charge -1; SMILES *C(=O)[O-]
- H(+) [hydron]: CHEBI:15378; formula H, charge 1; SMILES [H+]
Reaction SMILES (left to right): *C(=O)OC[C@H](COP(=O)([O-])OC[C@H]([NH3+])C(=O)[O-])OC(=O)CCCCCCC/C=C\CCCCCCCC.[H]O[H]>>CCCCCCCC/C=C\CCCCCCCC(=O)O[C@H](CO)COP(=O)([O-])OC[C@H]([NH3+])C(=O)[O-].*C(=O)[O-].[H+]
Status: approved, chemically balanced.
Gene Ontology function: GO:0008970 glycerophospholipid phospholipase A1 activity
Specific form of: a 1,2-diacyl-sn-glycero-3-phospho-L-serine + H2O = a 2-acyl-sn-glycero-3-phospho-L-serine + a fatty acid + H(+) (RHEA:42212)
